Ortholog: biphenyl 2,3-dioxygenase ferredoxin component
KEGG ortholog K18087
Symbol: bphAc, bphA3, bphF

[Reactions catalysed]
4-Chlorobiphenyl + Oxygen + NADH + H+ <=> cis-2,3-Dihydro-2,3-dihydroxy-4'-chlorobiphenyl + NAD+ (R05261)
4-Chlorobiphenyl + Oxygen + NADPH + H+ <=> cis-2,3-Dihydro-2,3-dihydroxy-4'-chlorobiphenyl + NADP+ (R05262)
Biphenyl + Oxygen + NADH + H+ <=> cis-2,3-Dihydro-2,3-dihydroxybiphenyl + NAD+ (R05263)
Biphenyl + Oxygen + NADPH + H+ <=> cis-2,3-Dihydro-2,3-dihydroxybiphenyl + NADP+ (R05264)
1,1-Dichloro-2,2-bis(4-chlorophenyl)ethylene + NADH + H+ + Oxygen <=> cis-3-[2,2-Dichloro-1-(4-chlorophenyl)vinyl]-6-chlorocyclohexa-3,5-diene-1,2-diol + NAD+ (R05475)

[Pathways]
Dioxin degradation (map00621)
Metabolic pathways (map01100)
Microbial metabolism in diverse environments (map01120)
Degradation of aromatic compounds (map01220)

[Modules]
Biphenyl degradation, biphenyl => 2-oxopent-4-enoate + benzoate (M00543)

[Functional classification]
Dioxygenases [br01602.html] > Dioxygenases in aromatic ring cleavage

[Cross-references]
COG: COG2146

[References]
Erickson BD and Mondello FJ. Nucleotide sequencing and transcriptional mapping of the genes encoding biphenyl dioxygenase, a multicomponent polychlorinated-biphenyl-degrading enzyme in Pseudomonas strain LB400. J Bacteriol 174:2903-12 (1992) PMID:1569021
